Possible Mus musculus genes, matched automatically to the figure's text: Gc, Fadd, ag

Caption: Hypothetical model for the role of c-FLIPL in affinity maturation of the Ab response. This model proposes that the CD95 signaling pathway plays a central role in the selection of the B cell repertoire in the GC. Our data are compatible with the hypothesis that CD95 is oligomerized in GC B cells and constitutively connected with the proximal elements of its signaling pathway. Association of c-FLIPL in the CD95 DISC prevents B cells from undergoing apoptosis while they expand and somatically mutate in the dark zone of the GC. The existence of a preformed CD95 DISC in GC B cells would allow for rapid elimination of unwanted B cells (low affinity B cell mutants) when they are selected on the basis of their ability to capture Ag and present it to T helper cells in the light zone of the GC. We postulate that non–Ag-derived signals (possibly provided by the FDCs) maintain the expression of c-FLIPL during diversification of the B cell repertoire in the dark zone. These signals are no longer available as GC B cells move to the light zone where selection occurs. After the loss of c-FLIPL expression, the CD95 DISC becomes operational and promotes cell death unless GC B cells are signaled through their Ag receptor and cognate interaction with T helper cells.
Paper: Flice-Inhibitory Protein Is a Key Regulator of Germinal Center B Cell Apoptosis. Ana Hennino, et al. J Exp Med. 2001 Feb 19;193(4):447-458. PMC2195905, F10
Pathway figure: Hypothetical model for the role of c-FLIPL in affinity maturation of the Ab response
